Guanosine 3',5'-bis(diphosphate) (cpd00905) in ModelSEED biochemistry

formula C10H12N5O17P4, charge -5, mass 599.0; SMILES Nc1nc2c(ncn2[C@@H]2O[C@H](COP(=O)([O-])OP(=O)([O-])O)[C@@H](OP(=O)([O-])OP(=O)([O-])[O-])[C@H]2O)c(=O)[nH]1; InChIKey BUFLLCUFNHESEH-UUOKFMHZSA-I

Synonyms: 5'-O-{[(hydroxyphosphinato)oxy]phosphinato}-3'-O-[(phosphonatooxy)phosphinato]guanosine; Guanosine 3'-diphosphate 5'-diphosphate; Guanosine 5'-diphosphate,3'-diphosphate; guanosine 3',5'-bispyrophosphate; guanosine 3'-diphosphate 5'-diphosphate; guanosine 5'-diphosphate,3'-diphosphate; guanosine tetraphosphate; guanosine-5',3'-tetraphosphate

KEGG C01228; MetaCyc GUANOSINE-5DP-3DP; ChEBI 77828; BiGG ppgpp

Formed in:
- H2O + Guanosine 5'-triphosphate,3'-diphosphate => Phosphate + H+ + Guanosine 3',5'-bis(diphosphate) (rxn02449, EC 3.6.1.11, 3.6.1.40)
- ATP + GDP <=> AMP + Guanosine 3',5'-bis(diphosphate) (rxn08598, EC 2.7.6.5)
Consumed in:
- H2O + Guanosine 3',5'-bis(diphosphate) => PPi + GDP + H+ (rxn00242, EC 3.1.7.2)
- Guanosine 3',5'-bis(diphosphate) + EG10230-MONOMER <=> CPLX0-8070 (rxn28783)
- 2 H2O + Guanosine 3',5'-bis(diphosphate) => 2 Phosphate + 3 H+ + guanosine 3',5'-bis(dihydrogen phosphate) (rxn44996)